Curated chemical-gene interactions, Comparative Toxicogenomics Database
Organism: Mus musculus

The compound results in increased phosphorylation of protein:
- Mapk1, Mapk3 (PMID 23219590)

The compound results in increased activity of protein:
- Casp3 (PMID 23219590)

Interactions in context:
- 1,2-bis(2-aminophenoxy)ethane N,N,N',N'-tetraacetic acid acetoxymethyl ester inhibits the reaction [the compound results in increased activity of CASP3 protein] (PMID 23219590)
- 1,2-bis(2-aminophenoxy)ethane N,N,N',N'-tetraacetic acid acetoxymethyl ester inhibits the reaction [the compound results in increased phosphorylation of MAPK1 protein] (PMID 23219590)
- 1,2-bis(2-aminophenoxy)ethane N,N,N',N'-tetraacetic acid acetoxymethyl ester inhibits the reaction [the compound results in increased phosphorylation of MAPK3 protein] (PMID 23219590)

Effects on cell and tissue processes:
- the compound inhibits the reaction [INS protein results in increased establishment of protein localization to plasma membrane], in 3T3-L1 Cells (PMID 30591588)
- the compound inhibits the reaction [[INS protein results in increased establishment of protein localization to plasma membrane] which affects the localization of SLC2A4 protein], in 3T3-L1 Cells (PMID 30591588)

Compound: Maprotiline (MeSH D008376)
